Drug: Arcitumomab (USAN/INN)
KEGG drug D02977
Also called: Cea-Scan (TN)

Properties
- Type: Monoclonal antibody

Efficacy
- Diagnostic, Anti-CEA antibody

Targets
- CEACAM
- MUC1 (CD227)

Classification
- Target-based classification of drugs > Cell surface molecules and ligands > Cell adhesion molecules: Ig superfamiy > CAMs > CEACAM
- Target-based classification of drugs > Cell surface molecules and ligands > Other cell surface molecules > CD molecules > MUC1 (CD227)

Cross-references
- CAS: 154361-48-5
- PubChem: 47205822
